Reactions with no subsystem in Staphylococcus epidermidis ATCC 12228 (part 3 of 4)
Subsystem of Genome-scale metabolic model of Staphylococcus epidermidis ATCC 12228 (BioModels MODEL2012220002), a genome-scale metabolic model of Staphylococcus epidermidis ATCC 12228. It holds 593 reactions and 217 genes.

- 4-Hydroxy-2-oxopentanoate → Acetaldehyde + Pyruvate in the cytosol. HOPNTAL3 (EC 4.1.3.39), no gene assigned.
- 4-Hydroxyphenylacetate [extracellular space] ⇌ 4-Hydroxyphenylacetate [periplasm]. 4-hydroxyphenylacetate transport via diffusion (extracellular to periplasm), no gene assigned.
- H+ [periplasm] + 4-Hydroxyphenylacetate [periplasm] → H+ [cytosol] + 4-Hydroxyphenylacetate [cytosol]. 4 hydroxyphenylacetate transport in via proton symport periplasm, encoded by NP_765180.1.
- H+ + NADH + O2 + 4-Hydroxyphenylacetate → H2O + NAD+ + 3-4-Dihydroxyphenylacetate in the cytosol. 4 hydroxyphenylacetate 3 monooxygenase nadh (EC 1.14.14.9), no gene assigned.
- O2 + 3-4-Dihydroxyphenylacetate → H+ + 2-Hydroxy-5-carboxymethylmuconate-Semialdehyde in the cytosol. 3 4 dihydroxyphenylacetate 2 3 dioxygenase (EC 1.13.11.15), no gene assigned.
- H2O + NAD+ + 2-Hydroxy-5-carboxymethylmuconate-Semialdehyde → 2 H+ + NADH + 5-Carboxymethyl-2-hydroxymuconate in the cytosol. 4 carboxy 2 hydroxymuconate 6 semialdehyde dehydrogenase (EC 1.1.1.312, 1.2.1.60), no gene assigned.
- 5-Carboxymethyl-2-hydroxymuconate → 5-Carboxy-2-oxohept-3-enedioate in the cytosol. 5CM2HMUDI (EC 5.3.3.10), no gene assigned.
- H+ + 5-Carboxy-2-oxohept-3-enedioate → CO2 + 2-Hydroxyhepta-2-4-dienedioate in the cytosol. 5 carboxy 2 oxohept 3 enedioate decarboxylation, encoded by NP_764220.1.
- 2-Hydroxyhepta-2-4-dienedioate ⇌ 2-Oxohept-3-ene-1,7-dioate in the cytosol. 2-hydroxyhepta-2,4-diene-1,7-dioate isomerase, encoded by NP_764220.1.
- H+ [extracellular space] + Hypoxanthine [extracellular space] → H+ [cytosol] + Hypoxanthine [cytosol]. Hypoxanthine reversible transport via proton symport, encoded by NP_765382.1.
- Inosine + Phosphate ⇌ Hypoxanthine + Alpha-D-Ribose 1-phosphate in the cytosol. Purine-nucleoside phosphorylase (Inosine) (EC 2.4.2.1, 2.4.2.15), no gene assigned.
- Deoxyinosine + Phosphate ⇌ 2-Deoxy-D-ribose 1-phosphate + Hypoxanthine in the cytosol. Purine-nucleoside phosphorylase (Deoxyinosine) (EC 2.4.2.1, 2.4.2.4), no gene assigned.
- ATP [cytosol] + H2O [cytosol] + L-Isoleucine [extracellular space] → ADP [cytosol] + H+ [cytosol] + L-Isoleucine [cytosol] + Phosphate [cytosol]. L-isoleucine transport via ABC system, encoded by NP_764262.1.
- H+ [extracellular space] + L-Isoleucine [extracellular space] ⇌ H+ [cytosol] + L-Isoleucine [cytosol]. L isoleucine reversible transport via proton symport, encoded by NP_763564.1 or NP_763772.1 or NP_764645.1.
- L-Isoleucine [extracellular space] ⇌ L-Isoleucine [periplasm]. L-isoleucine transport via diffusion (extracellular to periplasm), no gene assigned.
- H2O + Inosine → Hypoxanthine + D-Ribose in the cytosol. Inosine hydrolase (EC 3.2.2.1, 3.2.2.2, 3.2.2.8), encoded by NP_764310.1.
- H+ [extracellular space] + Myo-Inositol [extracellular space] ⇌ H+ [cytosol] + Myo-Inositol [cytosol]. Inositol transport in via proton symport, no gene assigned.
- H+ [extracellular space] + Potassium [extracellular space] → H+ [cytosol] + Potassium [cytosol]. Potassium reversible transport  via proton symport, encoded by NP_764126.1 or NP_764279.1 or NP_764341.1.
- H2O + L-Lactaldehyde + NAD+ → 2 H+ + L-Lactate + NADH in the cytosol. Lactaldehyde dehydrogenase (EC 1.2.1.22), encoded by NP_765622.1.
- H+ [extracellular space] + L-Lactate [extracellular space] ⇌ H+ [cytosol] + L-Lactate [cytosol]. L lactate reversible transport via proton symport, encoded by NP_765500.1.
- ATP [cytosol] + H2O [cytosol] + Lactose [extracellular space] → ADP [cytosol] + H+ [cytosol] + Lactose [cytosol] + Phosphate [cytosol]. Lactose transport via ABC system (import), encoded by NP_764660.1.
- Lactose [cytosol] + H+ [periplasm] → H+ [cytosol] + Lactose [periplasm]. Lactose transport via proton aniport (periplasm), encoded by NP_763999.1 or NP_765814.1.
- Lactose [extracellular space] ⇌ Lactose [periplasm]. Lactose transport via diffusion (extracellular to periplasm), no gene assigned.
- ATP [cytosol] + H2O [cytosol] + L-Leucine [extracellular space] → ADP [cytosol] + H+ [cytosol] + L-Leucine [cytosol] + Phosphate [cytosol]. L-leucine transport via ABC system, encoded by NP_764262.1.
- H+ [extracellular space] + L-Leucine [extracellular space] ⇌ H+ [cytosol] + L-Leucine [cytosol]. L leucine reversible transport via proton symport, encoded by NP_763564.1 or NP_763772.1 or NP_764645.1.
- L-Leucine [periplasm] + Sodium [periplasm] ⇌ L-Leucine [cytosol] + Sodium [cytosol]. L-leucine transport in via sodium symport, no gene assigned.
- TRNA(Leu) + ATP + L-Leucine → L-Leucyl-tRNA(Leu) + AMP + Diphosphate + 6 H+ in the cytosol. Leucyl-tRNA synthetase (EC 6.1.1.4), encoded by NP_764986.1.
- D-Mannitol 1-phosphate + NAD+ ⇌ D-Fructose 6-phosphate + H+ + NADH in the cytosol. Mannitol-1-phosphate 5-dehydrogenase (EC 1.1.1.17), no gene assigned.
- D-Fructose 6-phosphate + H2O → D-Fructose + Phosphate in the cytosol. D-fructose 6-phosphate phosphatase, encoded by NP_765630.1.
- ATP + D-Fructose 6-phosphate → ADP + D-Fructose 1,6-bisphosphate + H+ in the cytosol. Phosphofructokinase (EC 2.7.1.11), encoded by NP_764929.1.
- H2O + Maltose 6'-phosphate → D-Glucose 6-phosphate + D-Glucose in the cytosol. Maltose 6  phosphate glucosidase (EC 3.2.1.122), no gene assigned.
- 3 H+ [extracellular space] + L-Malate [extracellular space] → 3 H+ [cytosol] + L-Malate [cytosol]. Malate transport via proton symport (3 H), encoded by NP_765725.1.
- L-Malate [extracellular space] + Sodium [extracellular space] → L-Malate [periplasm] + Sodium [periplasm]. Na+/malate symporter, no gene assigned.
- 3 H+ [periplasm] + L-Malate [periplasm] → 3 H+ [cytosol] + L-Malate [cytosol]. Malate transport via proton symport (3 H) (periplasm), encoded by NP_765725.1.
- Maltohexaose [extracellular space] → Maltohexaose [periplasm]. Maltohexaose transport via diffusion (extracellular to periplasm) irreversible, no gene assigned.
- ATP [cytosol] + H2O [cytosol] + Maltohexaose [periplasm] → ADP [cytosol] + H+ [cytosol] + Maltohexaose [cytosol] + Phosphate [cytosol]. Maltohexaose transport via ABC system (periplasm), encoded by NP_763649.1.
- Maltohexaose + Phosphate ⇌ D-Glucose 1-phosphate + Maltopentaose in the cytosol. Maltodextrin phosphorylase (maltohexaose) (EC 2.4.1.1), no gene assigned.
- D-Glucose 1-phosphate + H+ + UTP → Diphosphate + UDPglucose in the cytosol. UTP-glucose-1-phosphate uridylyltransferase (irreversible) (EC 2.7.7.64, 2.7.7.9), encoded by NP_765598.1.
- UDPglucose ⇌ UDPgalactose in the cytosol. UDPglucose 4-epimerase (EC 5.1.3.2), encoded by NP_763872.1 or NP_765753.1.
- Prenol-45n teichoic acid + 45 UDPglucose → Prenol-45n teichoic acid-glucose substituted + 45 UDP + 495 H+ in the cytosol. Poly(glycerol-phosphate) alpha-glucosyltransferase (EC 2.4.1.52), encoded by NP_763887.1.
- ATP + D-Glucose 1-phosphate + H+ → ADPglucose + Diphosphate in the cytosol. Glucose-1-phosphate adenylyltransferase (EC 2.7.7.27), encoded by NP_765598.1.
- ADPglucose + 31 H+ → ADP + Glycogen in the cytosol. Glycogen synthase (ADPGlc) (EC 2.4.1.21), encoded by NP_764701.1.
- Glycogen + Phosphate → D-Glucose 1-phosphate + 32 H+ in the cytosol. Glycogen phosphorylase, no gene assigned.
- Maltopentaose + Phosphate ⇌ D-Glucose 1-phosphate + Maltotetraose in the cytosol. Maltodextrin phosphorylase (maltopentaose) (EC 2.4.1.1), no gene assigned.
- H2O + Maltotetraose → D-Glucose + Maltotriose in the cytosol. Maltodextrin glucosidase (maltotetraose), no gene assigned.
- H2O + Maltotriose → D-Glucose + Maltose in the cytosol. Maltodextrin glucosidase (maltotriose) (EC 3.2.1.20), no gene assigned.
- D-Mannose 6-phosphate [extracellular space] ⇌ D-Mannose 6-phosphate [periplasm]. Mannose 6-phosphate transport via diffusion (extracellular to periplasm), no gene assigned.
- H2O + Two disacharide linked murein units, pentapeptide crosslinked tetrapeptide (A2pm->D-ala) (middle of chain) → D-Alanine + Two disacharide linked murein units, tetrapeptide corsslinked tetrapeptide (A2pm->D-ala) (middle of chain) in the extracellular space. Murein D,D-carboxypeptidase (murein5px4p) (periplasm) (EC 3.4.16.4), encoded by NP_763590.1.
- H2O + Three disacharide linked murein units (pentapeptide crosslinked tetrapeptide (A2pm->D-ala) tetrapeptide corsslinked tetrapeptide (A2pm->D-ala)) (middle of chain) → D-Alanine + Three disacharide linked murein units (tetrapeptide crosslinked tetrapeptide (A2pm->D-ala) & tetrapeptide corsslinked tetrapeptide (A2pm->D-ala)) (middle of chain) in the extracellular space. Murein D,D-carboxypeptidase (murein5px4px4p) (periplasm) (EC 3.4.16.4), encoded by NP_763590.1.
- H2O + Two linked disacharide pentapeptide murein units (uncrosslinked, middle of chain) → D-Alanine + Two linked disacharide pentapeptide and tetrapeptide murein units (uncrosslinked, middle of chain) in the extracellular space. Murein D,D-carboxypeptidase (murein5p5p) (periplasm) (EC 3.4.16.4), encoded by NP_763590.1.
- H2O + Two linked disacharide pentapeptide and tetrapeptide murein units (uncrosslinked, middle of chain) → D-Alanine + Two linked disacharide tetrapeptide murein units (uncrosslinked, middle of chain) in the extracellular space. Murein D,D-carboxypeptidase (murein5p4p) (periplasm) (EC 3.4.16.4), encoded by NP_763590.1.
- H2O + Two linked disacharide pentapeptide and tripeptide murein units (uncrosslinked, middle of chain) → D-Alanine + Two linked disacharide tetrapeptide and tripeptide murein units (uncrosslinked, middle of chain) in the extracellular space. Murein D,D-carboxypeptidase (murein5p3p) (periplasm) (EC 3.4.16.4), encoded by NP_763590.1.
- 2-phospho-4-(cytidine 5'-diphospho)-2-C-methyl-D-erythritol → 2-C-methyl-D-erythritol 2,4-cyclodiphosphate + CMP in the cytosol. 2-C-methyl-D-erythritol 2,4-cyclodiphosphate synthase (EC 4.6.1.12), no gene assigned.
- 2-C-methyl-D-erythritol 2,4-cyclodiphosphate + 4 H+ → 1-hydroxy-2-methyl-2-(E)-butenyl 4-diphosphate + H2O in the cytosol. 2C-methyl-D-erythritol 2,4 cyclodiphosphate dehydratase, no gene assigned.
- 1-hydroxy-2-methyl-2-(E)-butenyl 4-diphosphate + NADH → 2 H+ + Dimethylallyl diphosphate + H2O + NAD+ in the cytosol. 1-hydroxy-2-methyl-2-(E)-butenyl 4-diphosphate reductase (dmpp) (EC 1.17.1.2), encoded by NP_764720.1.
- 1-hydroxy-2-methyl-2-(E)-butenyl 4-diphosphate + NADH → 2 H+ + H2O + Isopentenyl diphosphate + NAD+ in the cytosol. 1-hydroxy-2-methyl-2-(E)-butenyl 4-diphosphate reductase (ipdp) (EC 1.17.1.2), encoded by NP_764720.1.
- Farnesyl diphosphate + 7 Isopentenyl diphosphate → 7 Diphosphate + All trans Decaprenyl diphosphate in the cytosol. Decaprenyl synthase (EC 2.5.1.91), no gene assigned.
- Farnesyl diphosphate + 5 Isopentenyl diphosphate + H+ → All-trans-Octaprenyl diphosphate + 5 Diphosphate in the cytosol. Octaprenyl pyrophosphate synthase (EC 2.5.1.90), no gene assigned.
- 2-C-methyl-D-erythritol 2,4-cyclodiphosphate + NADH + 3 H+ → 1-hydroxy-2-methyl-2-(E)-butenyl 4-diphosphate + H2O + NAD+ in the cytosol. 2C-methyl-D-erythritol 2,4 cyclodiphosphate dehydratase, no gene assigned.
- H+ [extracellular space] + Melibiose [extracellular space] → H+ [cytosol] + Melibiose [cytosol]. Melibiose transport in via symport, encoded by NP_763678.1.
- Melibiose [cytosol] + H+ [periplasm] → H+ [cytosol] + Melibiose [periplasm]. Melibiose transport in via antiport (periplasm), encoded by NP_765814.1.
- H+ [periplasm] + Melibiose [periplasm] → H+ [cytosol] + Melibiose [cytosol]. Melibiose transport in via symport (periplasm), encoded by NP_763678.1.
- Melibiose [extracellular space] ⇌ Melibiose [periplasm]. Melibiose transport via diffusion (extracellular to periplasm), no gene assigned.
- ATP + R Mevalonate → ADP + H+ + R 5 Phosphomevalonate in the cytosol. Mevalonate kinase  atp (EC 2.7.1.36), encoded by NP_763916.1.
- GTP + R Mevalonate → GDP + H+ + R 5 Phosphomevalonate in the cytosol. Mevalonate kinase  gtp (EC 2.7.1.36), encoded by NP_763916.1.
- H2O + Two disacharide linked murein units, pentapeptide corsslinked tripeptide (A2pm->A2pm) (middle of chain) → Two linked disacharide pentapeptide and tripeptide murein units (uncrosslinked, middle of chain) in the periplasm. Murein L,D-endopeptidase (murein5px3p) (periplasm), encoded by NP_764510.1 or NP_764511.1.
- H2O + Two linked disacharide pentapeptide and tripeptide murein units (uncrosslinked, middle of chain) → D-Alanine + Two linked disacharide tetrapeptide and tripeptide murein units (uncrosslinked, middle of chain) in the periplasm. Murein D,D-carboxypeptidase (murein5p3p) (periplasm) (EC 3.4.16.4), no gene assigned.
- D-Alanine [periplasm] + H+ [periplasm] → D-Alanine [cytosol] + H+ [cytosol]. D-alanine transport in via proton symport (periplasm), encoded by NP_765447.1.
- Two linked disacharide tetrapeptide and tripeptide murein units (uncrosslinked, middle of chain) → N-Acetyl-D-glucosamine(anhydrous)N-Acetylmuramyl-tripeptide + N-Acetyl-D-glucosamine(anhydrous)N-Acetylmuramyl-tetrapeptide in the periplasm. Murein lytic transglycosylase (murein4p3p) (periplasm), no gene assigned.
- N-Acetyl-D-glucosamine(anhydrous)N-Acetylmuramyl-tripeptide + H2O → L-alanine-D-glutamate-meso-2,6-diaminoheptanedioate + N-Acetyl-D-glucosamine(anhydrous)N-Acetylmuramic acid in the periplasm. N-Acetyl-D-glucosamine(anhydrous)N-Acetylmuramyl-tripeptide amidase (periplasm), no gene assigned.
- N-Acetyl-D-glucosamine(anhydrous)N-Acetylmuramyl-tetrapeptide + H2O → L-alanine-D-glutamate-meso-2,6-diaminoheptanedioate-D-alanine + N-Acetyl-D-glucosamine(anhydrous)N-Acetylmuramic acid in the periplasm. N-Acetyl-D-glucosamine(anhydrous)N-Acetylmuramyl-tetrapeptide amidase (periplasm), no gene assigned.
- H+ [extracellular space] + Mn2+ [extracellular space] → H+ [cytosol] + Mn2+ [cytosol]. Manganese transport in via proton symport, encoded by NP_764358.1.
- Mn2+ [cytosol] + H+ [periplasm] → H+ [cytosol] + Mn2+ [periplasm]. Manganese (Mn+2) transport out via proton antiport (periplasm), encoded by NP_764132.1.
- Mn2+ [periplasm] → Mn2+ [cytosol]. Manganese transport in via permease (no H+), encoded by NP_764054.1.
- ATP [cytosol] + H2O [cytosol] + Methanesulfonate [extracellular space] → ADP [cytosol] + H+ [cytosol] + Methanesulfonate [cytosol] + Phosphate [cytosol]. Methanesulfonate transport via ABC system, no gene assigned.
- Reduced FMN + Methanesulfonate + O2 → Formaldehyde + FMN + H+ + H2O + Sulfite in the cytosol. FMNH2-dependent monooxygenase (methanesulfonate) (EC 1.14.14.34, 1.14.14.5), encoded by NP_763878.1.
- FMN + H+ + NADH → Reduced FMN + NAD+ in the cytosol. FMN reductase (EC 1.5.1.-, 1.5.1.36, 1.5.1.39, 1.5.1.41, 1.5.1.42), encoded by NP_764205.1.
- Reduced FMN + O2 + Taurine → Aminoacetaldehyde + FMN + H+ + H2O + Sulfite in the cytosol. FMNH2 dependent monooxygenase, encoded by NP_763878.1.
- FMN + H+ + NADPH → NADP+ + Flavin mononucleotide reduced in the cytosol. FMN reductase  NADPH dependent, encoded by NP_765910.1.
- O2 + Flavin mononucleotide reduced + Sulfoacetate → FMN + Glyoxylate + H+ + H2O + Sulfite in the cytosol. FMN dependent monooxygenase  sulfoacetate, no gene assigned.
- FMN + H+ + NADPH → Reduced FMN + NADP+ in the cytosol. FMN reductase (EC 1.5.1.39, 1.5.1.38, 1.5.1.-), encoded by NP_765910.1.
- Reduced FMN + NADP+ → FMN + H+ + NADPH in the cytosol. FLDO (EC 1.5.1.39), encoded by NP_763885.1.
- ATP [cytosol] + H2O [cytosol] + Sodium [cytosol] → ADP [cytosol] + H+ [cytosol] + Phosphate [cytosol] + Sodium [extracellular space]. Sodium transport out via ABC system (EC 3.6.3.15, 3.6.3.7), encoded by NP_763672.1.
- Nicotinate [extracellular space] → Nicotinate [cytosol]. Nicotinic acid transport, no gene assigned.
- H+ + NADPH + Ubiquinone-8 → NADP+ + Ubiquinol-8 in the cytosol. NADPH Quinone Reductase (Ubiquinone-8), encoded by NP_763651.1.
- Sodium [cytosol] + H+ [extracellular space] → H+ [cytosol] + Sodium [extracellular space]. Sodium proton antiporter  HNA is 11, encoded by NP_764254.1 or NP_765428.1 or NP_765457.1 or NP_765619.1 or (NP_763953.1 and NP_763954.1 and NP_763955.1 and NP_763956.1 and NP_763957.1 and NP_763958.1 and NP_764201.1) or (NP_763953.1 and NP_763954.1 and NP_763955.1 and NP_763956.1 and NP_763957.1 and NP_764195.1 and NP_764201.1) or (NP_763953.1 and NP_763954.1 and NP_763955.1 and NP_763956.1 and NP_763958.1 and NP_764196.1 and NP_764201.1) or (NP_763953.1 and NP_763954.1 and NP_763955.1 and NP_763956.1 and NP_764195.1 and NP_764196.1 and NP_764201.1) or (NP_763953.1 and NP_763954.1 and NP_763955.1 and NP_763957.1 and NP_763958.1 and NP_764197.1 and NP_764201.1) or (NP_763953.1 and NP_763954.1 and NP_763955.1 and NP_763957.1 and NP_764195.1 and NP_764197.1 and NP_764201.1) or (NP_763953.1 and NP_763954.1 and NP_763955.1 and NP_763958.1 and NP_764196.1 and NP_764197.1 and NP_764201.1) or (NP_763953.1 and NP_763954.1 and NP_763955.1 and NP_764195.1 and NP_764196.1 and NP_764197.1 and NP_764201.1) or (NP_763953.1 and NP_763954.1 and NP_763956.1 and NP_763957.1 and NP_763958.1 and NP_764198.1 and NP_764201.1) or (NP_763953.1 and NP_763954.1 and NP_763956.1 and NP_763957.1 and NP_764195.1 and NP_764198.1 and NP_764201.1) or (NP_763953.1 and NP_763954.1 and NP_763956.1 and NP_763958.1 and NP_764196.1 and NP_764198.1 and NP_764201.1) or (NP_763953.1 and NP_763954.1 and NP_763956.1 and NP_764195.1 and NP_764196.1 and NP_764198.1 and NP_764201.1) or (NP_763953.1 and NP_763954.1 and NP_763957.1 and NP_763958.1 and NP_764197.1 and NP_764198.1 and NP_764201.1) or (NP_763953.1 and NP_763954.1 and NP_763957.1 and NP_764195.1 and NP_764197.1 and NP_764198.1 and NP_764201.1) or (NP_763953.1 and NP_763954.1 and NP_763958.1 and NP_764196.1 and NP_764197.1 and NP_764198.1 and NP_764201.1) or (NP_763953.1 and NP_763954.1 and NP_764195.1 and NP_764196.1 and NP_764197.1 and NP_764198.1 and NP_764201.1) or (NP_763953.1 and NP_763955.1 and NP_763956.1 and NP_763957.1 and NP_763958.1 and NP_764199.1 and NP_764201.1) or (NP_763953.1 and NP_763955.1 and NP_763956.1 and NP_763957.1 and NP_764195.1 and NP_764199.1 and NP_764201.1) or (NP_763953.1 and NP_763955.1 and NP_763956.1 and NP_763958.1 and NP_764196.1 and NP_764199.1 and NP_764201.1) or (NP_763953.1 and NP_763955.1 and NP_763956.1 and NP_764195.1 and NP_764196.1 and NP_764199.1 and NP_764201.1) or (NP_763953.1 and NP_763955.1 and NP_763957.1 and NP_763958.1 and NP_764197.1 and NP_764199.1 and NP_764201.1) or (NP_763953.1 and NP_763955.1 and NP_763957.1 and NP_764195.1 and NP_764197.1 and NP_764199.1 and NP_764201.1) or (NP_763953.1 and NP_763955.1 and NP_763958.1 and NP_764196.1 and NP_764197.1 and NP_764199.1 and NP_764201.1) or (NP_763953.1 and NP_763955.1 and NP_764195.1 and NP_764196.1 and NP_764197.1 and NP_764199.1 and NP_764201.1) or (NP_763953.1 and NP_763956.1 and NP_763957.1 and NP_763958.1 and NP_764198.1 and NP_764199.1 and NP_764201.1) or (NP_763953.1 and NP_763956.1 and NP_763957.1 and NP_764195.1 and NP_764198.1 and NP_764199.1 and NP_764201.1) or (NP_763953.1 and NP_763956.1 and NP_763958.1 and NP_764196.1 and NP_764198.1 and NP_764199.1 and NP_764201.1) or (NP_763953.1 and NP_763956.1 and NP_764195.1 and NP_764196.1 and NP_764198.1 and NP_764199.1 and NP_764201.1) or (NP_763953.1 and NP_763957.1 and NP_763958.1 and NP_764197.1 and NP_764198.1 and NP_764199.1 and NP_764201.1) or (NP_763953.1 and NP_763957.1 and NP_764195.1 and NP_764197.1 and NP_764198.1 and NP_764199.1 and NP_764201.1) or (NP_763953.1 and NP_763958.1 and NP_764196.1 and NP_764197.1 and NP_764198.1 and NP_764199.1 and NP_764201.1) or (NP_763953.1 and NP_764195.1 and NP_764196.1 and NP_764197.1 and NP_764198.1 and NP_764199.1 and NP_764201.1) or (NP_763954.1 and NP_763955.1 and NP_763956.1 and NP_763957.1 and NP_763958.1 and NP_764200.1 and NP_764201.1) or (NP_763954.1 and NP_763955.1 and NP_763956.1 and NP_763957.1 and NP_764195.1 and NP_764200.1 and NP_764201.1) or (NP_763954.1 and NP_763955.1 and NP_763956.1 and NP_763958.1 and NP_764196.1 and NP_764200.1 and NP_764201.1) or (NP_763954.1 and NP_763955.1 and NP_763956.1 and NP_764195.1 and NP_764196.1 and NP_764200.1 and NP_764201.1) or (NP_763954.1 and NP_763955.1 and NP_763957.1 and NP_763958.1 and NP_764197.1 and NP_764200.1 and NP_764201.1) or (NP_763954.1 and NP_763955.1 and NP_763957.1 and NP_764195.1 and NP_764197.1 and NP_764200.1 and NP_764201.1) or (NP_763954.1 and NP_763955.1 and NP_763958.1 and NP_764196.1 and NP_764197.1 and NP_764200.1 and NP_764201.1) or (NP_763954.1 and NP_763955.1 and NP_764195.1 and NP_764196.1 and NP_764197.1 and NP_764200.1 and NP_764201.1) or (NP_763954.1 and NP_763956.1 and NP_763957.1 and NP_763958.1 and NP_764198.1 and NP_764200.1 and NP_764201.1) or (NP_763954.1 and NP_763956.1 and NP_763957.1 and NP_764195.1 and NP_764198.1 and NP_764200.1 and NP_764201.1) or (NP_763954.1 and NP_763956.1 and NP_763958.1 and NP_764196.1 and NP_764198.1 and NP_764200.1 and NP_764201.1) or (NP_763954.1 and NP_763956.1 and NP_764195.1 and NP_764196.1 and NP_764198.1 and NP_764200.1 and NP_764201.1) or (NP_763954.1 and NP_763957.1 and NP_763958.1 and NP_764197.1 and NP_764198.1 and NP_764200.1 and NP_764201.1) or (NP_763954.1 and NP_763957.1 and NP_764195.1 and NP_764197.1 and NP_764198.1 and NP_764200.1 and NP_764201.1) or (NP_763954.1 and NP_763958.1 and NP_764196.1 and NP_764197.1 and NP_764198.1 and NP_764200.1 and NP_764201.1) or (NP_763954.1 and NP_764195.1 and NP_764196.1 and NP_764197.1 and NP_764198.1 and NP_764200.1 and NP_764201.1) or (NP_763955.1 and NP_763956.1 and NP_763957.1 and NP_763958.1 and NP_764199.1 and NP_764200.1 and NP_764201.1) or (NP_763955.1 and NP_763956.1 and NP_763957.1 and NP_764195.1 and NP_764199.1 and NP_764200.1 and NP_764201.1) or (NP_763955.1 and NP_763956.1 and NP_763958.1 and NP_764196.1 and NP_764199.1 and NP_764200.1 and NP_764201.1) or (NP_763955.1 and NP_763956.1 and NP_764195.1 and NP_764196.1 and NP_764199.1 and NP_764200.1 and NP_764201.1) or (NP_763955.1 and NP_763957.1 and NP_763958.1 and NP_764197.1 and NP_764199.1 and NP_764200.1 and NP_764201.1) or (NP_763955.1 and NP_763957.1 and NP_764195.1 and NP_764197.1 and NP_764199.1 and NP_764200.1 and NP_764201.1) or (NP_763955.1 and NP_763958.1 and NP_764196.1 and NP_764197.1 and NP_764199.1 and NP_764200.1 and NP_764201.1) or (NP_763955.1 and NP_764195.1 and NP_764196.1 and NP_764197.1 and NP_764199.1 and NP_764200.1 and NP_764201.1) or (NP_763956.1 and NP_763957.1 and NP_763958.1 and NP_764198.1 and NP_764199.1 and NP_764200.1 and NP_764201.1) or (NP_763956.1 and NP_763957.1 and NP_764195.1 and NP_764198.1 and NP_764199.1 and NP_764200.1 and NP_764201.1) or (NP_763956.1 and NP_763958.1 and NP_764196.1 and NP_764198.1 and NP_764199.1 and NP_764200.1 and NP_764201.1) or (NP_763956.1 and NP_764195.1 and NP_764196.1 and NP_764198.1 and NP_764199.1 and NP_764200.1 and NP_764201.1) or (NP_763957.1 and NP_763958.1 and NP_764197.1 and NP_764198.1 and NP_764199.1 and NP_764200.1 and NP_764201.1) or (NP_763957.1 and NP_764195.1 and NP_764197.1 and NP_764198.1 and NP_764199.1 and NP_764200.1 and NP_764201.1) or (NP_763958.1 and NP_764196.1 and NP_764197.1 and NP_764198.1 and NP_764199.1 and NP_764200.1 and NP_764201.1) or (NP_764195.1 and NP_764196.1 and NP_764197.1 and NP_764198.1 and NP_764199.1 and NP_764200.1 and NP_764201.1).
- 2 Sodium [cytosol] + 3 H+ [extracellular space] → 3 H+ [cytosol] + 2 Sodium [extracellular space]. Sodium proton antiporter (H:NA is 1.5), encoded by NP_763959.1 or NP_764192.1.
- Sodium [cytosol] + 2 H+ [extracellular space] → 2 H+ [cytosol] + Sodium [extracellular space]. Sodium proton antiporter (H:NA is 2), encoded by NP_763959.1 or NP_764192.1.
- Sodium [cytosol] + H+ [periplasm] → H+ [cytosol] + Sodium [periplasm]. Sodium transport out via proton antiport (cytoplasm to periplasm), encoded by NP_765490.1 or NP_765556.1 or NP_765619.1.
- ATP + GDP ⇌ ADP + GTP in the cytosol. Nucleoside-diphosphate kinase (ATP:GDP) (EC 2.7.4.6), encoded by NP_764711.1.
- ATP + UDP ⇌ ADP + UTP in the cytosol. Nucleoside-diphosphate kinase (ATP:UDP) (EC 2.7.4.6), encoded by NP_764711.1.
- UTP + R Mevalonate → H+ + UDP + R 5 Phosphomevalonate in the cytosol. Mevalonate kinase  utp (EC 2.7.1.36), encoded by NP_763916.1.
- H2O + UTP → H+ + Diphosphate + UMP in the cytosol. Nucleoside triphosphate pyrophosphorylase (utp) (EC 3.6.1.8, 3.6.1.9), encoded by NP_765833.1.
- ATP + DTDP ⇌ ADP + DTTP in the cytosol. Nucleoside-diphosphate kinase (ATP:dTDP) (EC 2.7.4.6), encoded by NP_764711.1.
- DTTP + H2O → DTMP + H+ + Diphosphate in the cytosol. Nucleoside triphosphate pyrophosphorylase (dttp) (EC 3.6.1.19, 3.6.1.9), encoded by NP_765833.1.
- ATP + DGDP ⇌ ADP + DGTP in the cytosol. Nucleoside-diphosphate kinase (ATP:dGDP) (EC 2.7.4.6), encoded by NP_764711.1.
- DGTP + H2O → DGMP + H+ + Diphosphate in the cytosol. Nucleoside triphosphate pyrophosphorylase (dgtp) (EC 3.6.1.-, 3.6.1.19, 3.6.1.9), encoded by NP_765016.1 or NP_765833.1.
- ATP + DUDP ⇌ ADP + DUTP in the cytosol. Nucleoside-diphosphate kinase (ATP:dUDP) (EC 2.7.4.6), encoded by NP_764711.1.
- ATP + DCDP ⇌ ADP + DCTP in the cytosol. Nucleoside-diphosphate kinase (ATP:dCDP) (EC 2.7.4.6), encoded by NP_764711.1.
- DCTP + H2O → DCMP + H+ + Diphosphate in the cytosol. Nucleoside triphosphate pyrophosphorylase (dctp) (EC 3.6.1.12, 3.6.1.65, 3.6.1.9), encoded by NP_765833.1.
- Ammonium hydroxide ⇌ H2O + Ammonium in the cytosol. NH4OH dissociation, no gene assigned.
- Ammonium [extracellular space] ⇌ Ammonium [cytosol]. Ammonia reversible transport, spontaneous (no gene).
- Ammonium [extracellular space] ⇌ Ammonium [periplasm]. Ammonia transport via diffusion (extracellular to periplasm), spontaneous (no gene).
- Ammonium [periplasm] ⇌ Ammonium [cytosol]. Ammonia reversible transport (periplasm), spontaneous (no gene).
- Nickel [cytosol] + H+ [periplasm] → H+ [cytosol] + Nickel [periplasm]. Nickle (Ni+2) transport out via proton antiport (periplasm), encoded by NP_764132.1.
- H+ [extracellular space] + Nitrite [extracellular space] ⇌ H+ [cytosol] + Nitrite [cytosol]. Nitrite transport in via proton symport, reversible, encoded by NP_765540.1.
- Nitric oxide [extracellular space] ⇌ Nitric oxide [cytosol]. NO transport (diffusion), no gene assigned.
- NADH + 2 Nitric oxide + 2 O2 → H+ + NAD+ + 2 Nitrate in the cytosol. Nitric oxide dioxygenase (EC 1.14.12.17), encoded by NP_763995.1.
- Nitrate + Reduced thioredoxin → H2O + Nitrite + Oxidized thioredoxin in the cytosol. NTRARz, encoded by NP_765912.1.
- NADPH + 2 Nitric oxide + 2 O2 → H+ + NADP+ + 2 Nitrate in the cytosol. Nitric oxide dioxygenase (EC 1.14.12.17), encoded by NP_763995.1.
- DIMP + H2O → Deoxyinosine + Phosphate in the cytosol. 5'-nucleotidase (dIMP), encoded by NP_764093.1.
- GTP + H2O → GDP + H+ + Phosphate in the cytosol. Nucleoside-triphosphatase (GTP) (EC 3.6.1.15, 3.6.1.5, 3.6.5.1, 3.6.5.2, 3.6.5.3, 3.6.5.4, 3.6.5.5, 3.6.5.6), encoded by NP_764451.1.
- GTP + H2O → GMP + H+ + Diphosphate in the cytosol. Nucleoside triphosphate pyrophosphorylase (gtp) (EC 3.6.1.-, 3.6.1.8, 3.6.1.9), encoded by NP_765016.1 or NP_765833.1.
- ATP + H2O → AMP + H+ + Diphosphate in the cytosol. Nucleoside triphosphate pyrophosphorylase (atp) (EC 3.6.1.8, 3.6.1.9), encoded by NP_765833.1.
- O2 [extracellular space] ⇌ O2 [cytosol]. O2 transport  diffusion, spontaneous (no gene).
- O2 [periplasm] ⇌ O2 [cytosol]. O2 transport via diffusion (periplasm), spontaneous (no gene).
- H+ + Orotidine 5'-phosphate → CO2 + UMP in the cytosol. Orotidine-5'-phosphate decarboxylase (EC 4.1.1.23), encoded by NP_764435.1.
- H+ [extracellular space] + Phosphate [extracellular space] ⇌ H+ [cytosol] + Phosphate [cytosol]. Phosphate reversible transport via symport, encoded by NP_763987.1.
- 3 Sodium [periplasm] + Phosphate [periplasm] → 3 Sodium [cytosol] + Phosphate [cytosol]. Phosphate transport in via three Na+ symporter (periplasm), no gene assigned.
- H2O + 1,2-dihexadecanoyl-sn-glycerol 3-phosphate → 2-hexadecanoyl-sn-glycerol 3-phosphate + Hexadecanoate (n-C16:0) in the periplasm. Phospholipase A1 (phosphatidate, n-C16:0) (periplasm) (EC 3.1.1.32), no gene assigned.